trans-3-C14-CoA (cpd16844) in ModelSEED biochemistry

Formed in:
- NADPH + H+ + trans-2-C141-CoA <=> NADP + trans-3-C14-CoA (rxn13089)
Consumed in:
- trans-3-C14-CoA <=> trans-2-C14-CoA (rxn12887)